Organism: Methanococcus maripaludis (strain DSM 14266 / JCM 13030 / NBRC 101832 / S2 / LL)

Sub-pathway: 5-aminolevulinate from L-glutamyl-tRNA(Glu)
Step 1 of 2: Glutamyl-tRNA reductase, gene hemA (MMP0088), UniProt Q6M130, EC 1.2.1.70
  (S)-4-amino-5-oxopentanoate + tRNA(Glu) + NADP(+) = L-glutamyl-tRNA(Glu) + NADPH + H(+) [RHEA:12344]
  Function: Catalyzes the NADPH-dependent reduction of glutamyl-tRNA(Glu) to glutamate 1-semialdehyde (GSA).
  Evidence for the pathway: by sequence model
Step 2 of 2: Glutamate-1-semialdehyde 2,1-aminomutase, gene hemL (MMP0224), UniProt Q6M0P5, EC 5.4.3.8
  (S)-4-amino-5-oxopentanoate = 5-aminolevulinate [RHEA:14265]
  Cofactors: pyridoxal 5'-phosphate
  Location: Cytoplasm
  Evidence for the pathway: by sequence model

Pathway: protoporphyrin-IX biosynthesis (porphyrin-containing compound metabolism) in Methanococcus maripaludis (strain DSM 14266 / JCM 13030 / NBRC 101832 / S2 / LL).
